Curated lipid reactions of one Homo sapiens enzyme (SwissLipids):

1. 1-(9Z-octadecenoyl)-sn-glycero-3-phosphate + (9Z)-octadecenoyl-CoA => CoA + 1,2-di-(9Z-octadecenoyl)-sn-glycero-3-phosphate (RHEA:37132)
2. hexadecanoyl-CoA + 1-(9Z-octadecenoyl)-sn-glycero-3-phosphate => 1-(9Z-octadecenoyl)-2-hexadecanoyl-sn-glycero-3-phosphate + CoA (RHEA:37144)
3. heptadecanoyl-CoA + 1-(9Z-octadecenoyl)-sn-glycero-3-phosphate => CoA + 1-(9Z-octadecenoyl)-2-heptadecanoyl-sn-glycero-3-phosphate (RHEA:37156)
4. octadecanoyl-CoA + 1-(9Z-octadecenoyl)-sn-glycero-3-phosphate => 1-(9Z-octadecenoyl)-2-octadecanoyl-sn-glycero-3-phosphate + CoA (RHEA:37148)
5. 1-(9Z-octadecenoyl)-sn-glycero-3-phosphate + (9Z,12Z)-octadecadienoyl-CoA => CoA + 1-(9Z-octadecenoyl)-2-(9Z,12Z-octadecadienoyl)-sn-glycero-3-phosphate (RHEA:37160)
6. tetradecanoyl-CoA + 1-(9Z-octadecenoyl)-sn-glycero-3-phosphate => 1-(9Z-octadecenoyl)-2-tetradecanoyl-sn-glycero-3-phosphate + CoA (RHEA:37172)
7. 1-(9Z-octadecenoyl)-sn-glycero-3-phosphate + pentadecanoyl-CoA => CoA + 1-(9Z-octadecenoyl)-2-pentadecanoyl-sn-glycero-3-phosphate (RHEA:37176)
8. (9Z)-octadecenoyl-CoA + 1-hexadecanoyl-sn-glycero-3-phosphate => CoA + 1-hexadecanoyl-2-(9Z-octadecenoyl)-sn-glycero-3-phosphate (RHEA:33188)
9. (9Z)-octadecenoyl-CoA + 1-(9Z,12Z,15Z-octadecatrienoyl)-sn-glycero-3-phosphate => 1-(9Z,12Z,15Z-octadecatrienoyl)-2-(9Z-octadecenoyl)-sn-glycero-3-phosphate + CoA (RHEA:37140)
10. (9Z)-octadecenoyl-CoA + 1-(6Z,9Z,12Z-octadecatrienoyl)-sn-glycero-3-phosphate => CoA + 1-(6Z,9Z,12Z-octadecatrienoyl)-2-(9Z-octadecenoyl)-sn-glycero-3-phosphate (RHEA:37180)
11. 1-eicosanoyl-sn-glycero-3-phosphate + (9Z)-octadecenoyl-CoA => 1-eicosanoyl-2-(9Z-octadecenoyl)-sn-glycero-3-phosphate + CoA (RHEA:37184)
12. 1-tetradecanoyl-sn-glycero-3-phosphate + (9Z)-octadecenoyl-CoA => CoA + 1-tetradecanoyl-2-(9Z-octadecenoyl)-sn-glycero-3-phosphate (RHEA:37188)
13. 1-(9Z-octadecenoyl)-sn-glycero-3-phosphate + (5Z,8Z,11Z,14Z)-eicosatetraenoyl-CoA => 1-(9Z-octadecenoyl)-2-(5Z,8Z,11Z,14Z-eicosatetraenoyl)-sn-glycero-3-phosphate + CoA (RHEA:37444)
14. 1-(9Z-octadecenoyl)-sn-glycero-3-phosphate + dodecanoyl-CoA => CoA + 1-(9Z-octadecenoyl)-2-dodecanoyl-sn-glycero-3-phosphate (RHEA:37592)
15. (6Z)-octadecenoyl-CoA + 1-(9Z-octadecenoyl)-sn-glycero-3-phosphate => 1-(9Z-octadecenoyl)-2-(6Z-octadecenoyl)-sn-glycero-3-phosphate + CoA (RHEA:37608)
16. (11Z)-octadecenoyl-CoA + 1-(9Z-octadecenoyl)-sn-glycero-3-phosphate => 1-(9Z-octadecenoyl)-2-(11Z-octadecenoyl)-sn-glycero-3-phosphate + CoA (RHEA:37604)
17. 1-(9Z-octadecenoyl)-sn-glycero-3-phosphate + (9Z)-hexadecenoyl-CoA => CoA + 1-(9Z-octadecenoyl)-2-(9Z-hexadecenoyl)-sn-glycero-3-phosphate (RHEA:40196)

Name of this entry: AGPAT1 (1-acyl-sn-glycerol-3-phosphate acyltransferase alpha, Q99943), Homo sapiens.